tenm3 (ZFIN:ZDB-GENE-990714-19)
Organism: Danio rerio
Type: Gene Ontology causal activity model

Annotated activities:
- tenm3 acts causally upstream of or within retinal ganglion cell axon guidance [mutant phenotype: PMID 24183672]
- tenm3 acts causally upstream of or within dendrite guidance [mutant phenotype: PMID 24183672]
- tenm3 acts causally upstream of or within visual perception [mutant phenotype: PMID 27374343]